A KEGG ortholog group

This ortholog is hapalindole H/12-epi-hapalindole U/12-epi-fischerindole U/hapalindole U synthase.
KEGG ortholog K22971
EC: 5.5.1.31, 5.5.1.32, 5.5.1.33, 5.5.1.36
